Organism: Bacillus velezensis (strain DSM 23117 / BGSC 10A6 / LMG 26770 / FZB42) (Bacillus amyloliquefaciens subsp. plantarum)

Sub-pathway: succinate from succinyl-CoA (ligase route)
Step 1 of 1: Succinate--CoA ligase [ADP-forming] subunit beta, gene sucC (RBAM_015920), UniProt A7Z4M9, EC 6.2.1.5
  succinyl-CoA + ADP + phosphate => succinate + ATP + CoA [RHEA:17661]
  succinyl-CoA + GDP + phosphate => GTP + succinate + CoA [RHEA:22120]
  Cofactors: Mg(2+)
  Evidence for the pathway: by sequence model

Pathway: tricarboxylic acid cycle (carbohydrate metabolism) in Bacillus velezensis (strain DSM 23117 / BGSC 10A6 / LMG 26770 / FZB42) (Bacillus amyloliquefaciens subsp. plantarum).
